SND2 (SGD:S000004055)
Organism: Saccharomyces cerevisiae S288C
Type: Gene Ontology causal activity model

Annotated activities:
- SND2 has no recorded molecular function [GO_REF:0000015]
- SND2 acts in vacuolar protein processing [PMID 21912603]
Other statements:
- SND2 (located in endoplasmic reticulum) [PMID 26928762]